SynGO synapse annotation of Lrfn4
GO-CAM causal activity model. Organism: Rattus norvegicus.
Rationale: LRFN4 was enriched in postsynaptic density fractions. 15/01/2018 Pim - LRFN4 displays an interaction with the PSD-95 protein (Fig.4F/G) - Based on the known transmembrane topology of the protein, the "integral component of ... membrane" term was chosen.. Experimental description: Figure legend fig 4D. Enrichment of SALM3 and SALM5 proteins in postsynaptic (PSD) fractions of adult rat brain (6 weeks).

Annotated activities:
1. activity of Lrfn4 [cell fractionation, immunodetection assay, qualitative western immunoblotting: PMID 20410109]
   occurs in: postsynaptic density membrane (part of brain) [PMID 20410109]

Gene products: Lrfn4